MNXR172678: homomethionine N-monooxygenase

Reaction: CO2 + 7-(methylsulfanyl)heptanal oxime + 3 H2O = tetrahomomethionine + 2 O2
Not balanced or not checked.
EC numbers: 1.14.14.42 (homomethionine N-monooxygenase)

The same reaction in each source database:
- SABIO-RK 14869: 2 O2 + Tetrahomomethionine = 3 H2O + CO2 + 7-Methylthioheptanaldoxime
